A drug

Properties
Formula: C33H36N2O12. 2HCl
Exact mass: 724.1802
Mol weight: 725.56

Efficacy
Antiallergic, Antiasthmatic, Chemical mediator release inhibitor

Class
Anti-allergic agent
DG01805  Mediator release inhibitor

The drug described above: Cromoglicate lisetil hydrochloride (JAN)
KEGG drug D09790

Classification
Anatomical Therapeutic Chemical (ATC) classification > A ALIMENTARY TRACT AND METABOLISM > A07 ANTIDIARRHEALS, INTESTINAL ANTIINFLAMMATORY/ANTIINFECTIVE AGENTS > A07E INTESTINAL ANTIINFLAMMATORY AGENTS > A07EB Antiallergic agents, excl. corticosteroids > A07EB01 Cromoglicic acid
Anatomical Therapeutic Chemical (ATC) classification > D DERMATOLOGICALS > D11 OTHER DERMATOLOGICAL PREPARATIONS > D11A OTHER DERMATOLOGICAL PREPARATIONS > D11AH Agents for dermatitis, excluding corticosteroids > D11AH03 Cromoglicic acid
Anatomical Therapeutic Chemical (ATC) classification > R RESPIRATORY SYSTEM > R01 NASAL PREPARATIONS > R01A DECONGESTANTS AND OTHER NASAL PREPARATIONS FOR TOPICAL USE > R01AC Antiallergic agents, excl. corticosteroids > R01AC01 Cromoglicic acid
Anatomical Therapeutic Chemical (ATC) classification > R RESPIRATORY SYSTEM > R03 DRUGS FOR OBSTRUCTIVE AIRWAY DISEASES > R03B OTHER DRUGS FOR OBSTRUCTIVE AIRWAY DISEASES, INHALANTS > R03BC Antiallergic agents, excl. corticosteroids > R03BC01 Cromoglicic acid
Anatomical Therapeutic Chemical (ATC) classification > S SENSORY ORGANS > S01 OPHTHALMOLOGICALS > S01G DECONGESTANTS AND ANTIALLERGICS > S01GX Other antiallergics > S01GX01 Cromoglicic acid
Drug groups > Anti-allergic agent > DG01805  Mediator release inhibitor > DG00098  Cromoglicic acid

Comment
Inhibition of Clc chloride channel
ATC code: A07EB01 D11AH03 R01AC01 R03BC01 S01GX01
Chemical structure group: DG00098
Product (DG00098): D00526<JP/US>

Cross-references
PubChem: 124490530
LigandBox: D09790
